An enzyme

Reaction
  ATP + H2O + lipid A-core oligosaccharide[side 1] = ADP + phosphate + lipid A-core oligosaccharide[side 2]

Substrates
  ATP; H2O; lipid A-core oligosaccharide[side 1]

Products
  ADP; phosphate; lipid A-core oligosaccharide[side 2]

This enzyme is ABC-type lipid A-core oligosaccharide transporter.
EC 7.5.2.6
Class: Translocases > Catalysing the translocation of carbohydrates and their derivatives > Linked to the hydrolysis of a nucleoside triphosphate
Systematic name: ATP phosphohydrolase (ABC-type, lipid A-core oligosaccharide-translocating)
Also called: MsbA; lipid flippase; ATP-dependent lipid A-core flippase

Comment
  An ATP-binding cassette (ABC) type transporter, characterized by the presence of two similar ATP-binding domains/proteins and two integral membrane domains/proteins. The enzyme, best characterized from the bacterium Escherichia coli, is located in the inner membrane and mediates the movement of lipid A attached to the core oligosaccharide from the cytoplasm to the periplasmic side of the inner membrane, an important step in the lipopolysaccharide biosynthetic pathway. Not to be confused with EC 7.5.2.5, ABC-type lipopolysaccharide transporter (LptB), which is implicated in the translocation of LPS from the inner membrane to the outer membrane and acts later in the process.

Orthologs
  ATP-binding cassette, subfamily B, bacterial MsbA (msbA, K11085): E. coli msbA

History
  EC 7.5.2.6 created 2018

References
  Karow M and Georgopoulos C. The essential Escherichia coli msbA gene, a multicopy suppressor of null mutations in the htrB gene, is related to the universally conserved family of ATP-dependent translocators. Mol Microbiol 7:69-79 (1993) PMID:8094880
  Zhou Z et al. Function of Escherichia coli MsbA, an essential ABC family transporter, in lipid  A and phospholipid biosynthesis. J Biol Chem 273:12466-75 (1998) PMID:9575204
  Singh H et al. ATP-dependent substrate transport by the ABC transporter MsbA is proton-coupled. Nat Commun 7:12387 (2016) PMID:27499013
